Pathway figure: Schematic depicting notochordal cell interaction with nucleus pulposus cells
Paper: The Notochord, Notochordal cell and CTGF/CCN-2: ongoing activity from development through maturation. W. Mark Erwin. J Cell Commun Signal. 2008 Dec;2(3-4):59-65. PMC2648046, F3
Candidate Homo sapiens genes, from OCR of the figure and alias matching: TGFB1, TGFB2, TGFB3

Caption: Schematic depicting notochordal cell interaction with nucleus pulposus cells. The notochordal cell secretes a pro-form of CCN2 that is likely activated within the cytoplasm to the active form. CCN2 acts in a paracrine fashion upon nucleus pulposus cells. The possible role of TGF-β within this notochordal cell/nucleus pulposus cell milieu is a question at the present. CCN2 is known to be a downstream effector molecule of TGB-β signaling-however the specific role of TGF-β within this pathway has not yet been tested. Notochordal cells secrete a unique form of aggrecan themselves (depicted as notochordal cell secreted increased proteoglycan synthesis). Also, soluble factors secreted by notochordal cells activate nucleus pulposus cells to increase their proteoglycan production (indicated as increased proteoglycan synthesis by nucleus pulposus cells in red)
